MNXR102478: Phosphatidylethanolamine flippase

Reaction: Phosphatidylethanolamine (MNXM162287) [side 1] + H(+) (MNXM1) [side 1] + ADP (MNXM40333) [side 1] + phosphate (MNXM9) [side 1] = Phosphatidylethanolamine (MNXM162287) [side 2] + ATP (MNXM3) [side 1] + H2O (WATER) [side 1]
Mass and charge balanced. Transport between compartments.

The same reaction in each source database:
- BiGG PEFLIP_cho (Phosphatidylethanolamine flippase): ADP C10H12N5O10P2 [cytosol] + H+ [cytosol] + Phosphate [cytosol] + Phosphatidylethanolamine [cytosol] = ATP C10H12N5O13P3 [cytosol] + H2O H2O [cytosol] + Phosphatidylethanolamine [extracellular]
